Organism: Brucella abortus (strain S19)

Sub-pathway: L-tryptophan from chorismate
Step 2 of 5: Anthranilate phosphoribosyltransferase, gene trpD (BAbS19_I10800), UniProt B2S5Z0, EC 2.4.2.18
  N-(5-phospho-beta-D-ribosyl)anthranilate + diphosphate = 5-phospho-alpha-D-ribose 1-diphosphate + anthranilate [RHEA:11768]
  Cofactors: Mg(2+)
  Function: Catalyzes the transfer of the phosphoribosyl group of 5-phosphorylribose-1-pyrophosphate (PRPP) to anthranilate to yield N-(5'-phosphoribosyl)-anthranilate (PRA).
  Evidence for the pathway: by sequence model
Step 3 of 5: N-(5'-phosphoribosyl)anthranilate isomerase, gene trpF (BAbS19_I19760), UniProt B2S9A6, EC 5.3.1.24
  N-(5-phospho-beta-D-ribosyl)anthranilate = 1-(2-carboxyphenylamino)-1-deoxy-D-ribulose 5-phosphate [RHEA:21540]
  Evidence for the pathway: by sequence model
Step 4 of 5: Indole-3-glycerol phosphate synthase, gene trpC (BAbS19_I10810), UniProt B2S5Z1, EC 4.1.1.48
  1-(2-carboxyphenylamino)-1-deoxy-D-ribulose 5-phosphate + H(+) = (1S,2R)-1-C-(indol-3-yl)glycerol 3-phosphate + CO2 + H2O [RHEA:23476]
  Evidence for the pathway: by sequence model
Step 5 of 5: Tryptophan synthase alpha chain, gene trpA (BAbS19_I19730), UniProt B2S9A3, EC 4.2.1.20
  (1S,2R)-1-C-(indol-3-yl)glycerol 3-phosphate + L-serine = D-glyceraldehyde 3-phosphate + L-tryptophan + H2O [RHEA:10532]
  Function: The alpha subunit is responsible for the aldol cleavage of indoleglycerol phosphate to indole and glyceraldehyde 3-phosphate.
  Evidence for the pathway: by sequence model
Step 5 of 5: Tryptophan synthase beta chain, gene trpB (BAbS19_I19750), UniProt B2S9A5, EC 4.2.1.20
  (1S,2R)-1-C-(indol-3-yl)glycerol 3-phosphate + L-serine = D-glyceraldehyde 3-phosphate + L-tryptophan + H2O [RHEA:10532]
  Cofactors: pyridoxal 5'-phosphate
  Evidence for the pathway: by sequence model

Pathway: L-tryptophan biosynthesis (amino-acid biosynthesis) in Brucella abortus (strain S19).
